RHEA:21488: beta-apiosyl-beta-glucosidase

Enzyme classification: EC 3.2.1.161, beta-apiosyl-beta-glucosidase
Equation: dalnigrein beta-D-apiofuranosyl-(1->6)-beta-D-glucopyranoside + H2O = dalnigrein + beta-D-apiofuranosyl-(1->6)-D-glucopyranose + H(+)
Left side:
- dalnigrein beta-D-apiofuranosyl-(1->6)-beta-D-glucopyranoside [dalnigrein β-D-apiofuranosyl-(1→6)-β-D-glucopyranoside]: CHEBI:55550; formula C30H36O16, charge 0; SMILES COc1cc(OC)c(-c2coc3cc(O[C@@H]4O[C@H](CO[C@@H]5OC[C@](O)(CO)[C@H]5O)[C@@H](O)[C@H](O)[C@H]4O)c(OC)cc3c2=O)cc1OC
- H2O [water]: CHEBI:15377; formula H2O, charge 0; SMILES O
Right side:
- dalnigrein [dalnigrein(1−)]: CHEBI:83859; formula C19H17O7, charge -1; SMILES COc1cc2c(=O)c(-c3cc(OC)c(OC)cc3OC)coc2cc1[O-]
- beta-D-apiofuranosyl-(1->6)-D-glucopyranose [β-D-apiofuranosyl-(1→6)-D-glucopyranose]: CHEBI:55406; formula C11H20O10, charge 0; SMILES OC[C@@]1(O)CO[C@@H](OC[C@H]2OC(O)[C@H](O)[C@@H](O)[C@@H]2O)[C@@H]1O
- H(+) [hydron]: CHEBI:15378; formula H, charge 1; SMILES [H+]
Reaction SMILES (left to right): COC1=CC(OC)=C(OC)C=C1C1=COC2=CC(O[C@@H]3O[C@H](CO[C@@H]4OC[C@](O)(CO)[C@H]4O)[C@@H](O)[C@H](O)[C@H]3O)=C(OC)C=C2C1=O.[H]O[H]>>COC1=CC(OC)=C(OC)C=C1C1=COC2=CC([O-])=C(OC)C=C2C1=O.OC[C@@]1(O)CO[C@@H](OC[C@H]2OC(O)[C@H](O)[C@@H](O)[C@@H]2O)[C@@H]1O.[H+]
Status: approved, chemically balanced.
Gene Ontology function: GO:0033956 beta-apiosyl-beta-glucosidase activity
Cross-references: MetaCyc RXN-9156

Literature: PMID:14976214, PMID:240725, PMID:16098548
